Translocon-associated protein subunit delta (gene SSR4, UniProt P51571, HMDBP08011); also called SSR-delta, Signal sequence receptor subunit delta, TRAP-delta

Organism: Homo sapiens
Location: Endoplasmic reticulum membrane; Single-pass type I membrane protein
General function: Involved in calcium ion binding
Specific function: TRAP proteins are part of a complex whose function is to bind calcium to the ER membrane and thereby regulate the retention of ER resident proteins
Domains: TRAP-delta (PF05404)

Associated metabolites:
Calcium

Gene Ontology:
Component: cell part; integral to membrane; intrinsic to membrane; endoplasmic reticulum; membrane part; intracellular membrane-bounded organelle; membrane-bounded organelle; organelle

References:
PMID 14702039, PMID 15489334, PMID 18781797, PMID 9286695, PMID 7492314